PNN (pinin, desmosome associated protein)
Signalling relations curated in SPIKE. Organism: Homo sapiens.

- Upstream: ATM regulates (effect not stated) PNN by phosphorylation [Matsuoka 2007, PMID 17525332]
- Interacts with: NFKBIL1 (Y2H) [PMID 17145710, 17353931]; PDPK1 (Y2H) [PMID 17145710]; VAMP8 (Y2H) [PMID 17145710]; PSMA3 (IP) [PMID 16713569]; RNPS1 (IP) [PMID 16713569, 17353931]; SF3A2 [PMID 17332742]; YWHAG (Y2H) [PMID 15324660, 17145710]; YWHAZ (Y2H) [PMID 17145710]